MNXR157234: EX xsiderophore

Reaction: Xenosiderophore [side 1] = Xenosiderophore [side 2]
Mass and charge balanced. Transport between compartments.
Compounds:
- Xenosiderophore (MNXM1094435; biggM:xsiderophore)

The same reaction in each source database:
- BiGG EX_xsiderophore_e (EX xsiderophore): Xenosiderophore [model boundary] = Xenosiderophore [extracellular]
